EC 1.14.17.1: dopamine beta-monooxygenase

Reaction catalysed:
- dopamine + 2 L-ascorbate + O2 = (R)-noradrenaline + 2 monodehydro-L-ascorbate radical + H2O
Other names: (3,4-dihydroxyphenethylamine)beta-monooxygenase; dopamine beta-hydroxylase
Comments:
- A copper protein.
- The enzyme, found in animals, binds two copper ions with distinct roles during catalysis.
- Stimulated by fumarate.
- Formerly EC 1.14.2.1.
Class: Oxidoreductases (EC 1.-.-.-) > Acting on paired donors, with incorporation or reduction of molecular oxygen. The oxygen incorporated need not be derived from O2 (EC 1.14.-.-) > With reduced ascorbate as one donor, and incorporation of one atom of oxygen (EC 1.14.17.-)
Rhea reactions: dopamine + 2 L-ascorbate + O2 = (R)-noradrenaline + 2 monodehydro-L-ascorbate radical + H2O (RHEA:19117)
Cofactors recorded on its proteins: Cu(2+) (6)
Pathways recorded on its proteins:
- Catecholamine biosynthesis; (R)-noradrenaline biosynthesis; (R)-noradrenaline from dopamine (6)

Swiss-Prot proteins (6 in 6 organisms):
- Bos taurus (Bovine): DBH (P15101)
- Canis lupus familiaris (Dog) (Canis familiaris): DBH (Q68CI2)
- Equus caballus (Horse): DBH (Q9XTA0)
- Homo sapiens (Human): DBH (P09172)
- Mus musculus (Mouse): Dbh (Q64237)
- Rattus norvegicus (Rat): Dbh (Q05754)
